Compound: gamma-Hydroxy-L-arginine
KEGG compound C08284

[Properties]
Formula: C6H14N4O3
Exact mass: 190.1066
Mol weight: 190.20

[Cross-references]
CAS: 61370-10-3
PubChem: 10482
ChEBI: 47815
KNApSAcK: C00001368
PDB-CCD: WYK[PDBj]
J-GLOBAL: J612.029F
